Thermodynamics of the reactions of _-galactosidase (EC 3.2.1.23), NIST TECRDB

lactose(aq) + H2O(l) = D-galactose(aq) + D-glucose(aq)
  Goldberg R.N.; Tewari Y.B.; J. Biol. Chem.; 264 9897 (1989). Method: calorimetry. Buffer: sodium acetate (0.1 mol dm-3).
  - ΔH 0.466 kJ/mol, T 298.15 K, pH 5.65
  - ΔH 0.469 kJ/mol, T 304.65 K, pH 5.65
  - ΔH 0.540 kJ/mol, T 310.15 K, pH 5.65
  - ΔH 0.612 kJ/mol, T 316.15 K, pH 5.65
lactose(aq) + H2O(l) = D-galactose(aq) + D-glucose(aq)
  Elliott A.C.; Srinivasan K.; Sinnott M.L.; Smith P.J.; Bommuswamy J.; Guo Z.; Hall B.G.; Zhang Y.; Biochem. J.; 282 155 (1992). Method: HPLC. Buffer: Tes (0.030 mol dm-3) + NaOH.
  - K' 152, T 310.15 K, pH 7, rating A
lactose(aq) + H2O(l) = D-galactose(aq) + D-glucose(aq)
  Goldberg R.N.; Tewari Y.B.; J. Biol. Chem.; 264 9897 (1989). Method: HPLC. Buffer: sodium acetate (0.1 mol dm-3).
  - K' 34, T 298.15 K, pH 5.65, rating A
  - K' 34.8, T 310.15 K, pH 5.65, rating A
  - K' 32.2, T 292.15 K, pH 5.65, rating A
  - K' 32.4, T 304.15 K, pH 5.65, rating A
  - K' 35.2, T 286.15 K, pH 5.65, rating A
lactose(aq) + H2O(l) = D-galactose(aq) + D-glucose(aq)
  Huber R.E.; Hurlburt K.L.; Arch. Biochem. Biophys.; 246 411 (1986). Method: gas-liquid chromatography. Buffer: Tes.
  - K' 86, T 298.15 K, pH 7, rating C
3-O-β-D-galactopyranosyl-D-arabinose(aq) + H2O(l) = D-galactose(aq) + D-arabinose(aq)
  Tewari Y.B.; Goldberg R.N.; Biophys. Chem.; 40 59 (1991). Method: calorimetry. Buffer: sodium acetate (0.02 mol dm-3).
  - ΔH 2.97 kJ/mol, T 298.15 K, pH 4.44
lactulose(aq) + H2O(l) = D-galactose(aq) + D-fructose(aq)
  Tewari Y.B.; Goldberg R.N.; Biophys. Chem.; 40 59 (1991). Method: calorimetry. Buffer: sodium acetate (0.1 mol dm-3).
  - ΔH 2.21 kJ/mol, T 298.15 K, pH 5.65
lactulose(aq) + H2O(l) = D-galactose(aq) + D-fructose(aq)
  Elliott A.C.; Srinivasan K.; Sinnott M.L.; Smith P.J.; Bommuswamy J.; Guo Z.; Hall B.G.; Zhang Y.; Biochem. J.; 282 155 (1992). Method: HPLC. Buffer: Tes (0.030 mol dm-3) + NaOH.
  - K' 40, T 310.15 K, pH 7, rating A
lactulose(aq) + H2O(l) = D-galactose(aq) + D-fructose(aq)
  Tewari Y.B.; Goldberg R.N.; Biophys. Chem.; 40 59 (1991). Method: HPLC. Buffer: sodium acetate (0.1 mol dm-3).
  - K' 128, T 298.15 K, pH 5.65, rating A